Pathway figure: Functions and Regulation of Translation Elongation Factors
Paper: Functions and Regulation of Translation Elongation Factors. Benjin Xu, et al. Front Mol Biosci. 2021;8:816398. PMC8807479, F3

Caption: Canonical and non-canonical functions of eEF1A. In addition to its canonical functions in transporting aa-tRNA, eEF1A is also involved in cytoskeleton organization, protein degradation, viral replication and propagation, nuclear protein export, heat shock stress response, and signaling transduction pathway concerning apoptosis and oncogenesis.
